STK26: pathway-derived functional interactions
Reactome functional interaction network. Organism: Homo sapiens.

STK26 acts on [activation] EZR.
STK26 is acted on by [activation] CAB39, STK11, STRADA, STRADB.
STK26 is acted on by [catalysis] CASP3.